TUBB4B (tubulin, beta 2C)
Signalling relations curated in SPIKE. Organism: Homo sapiens.

Member of: Tubulin beta (family); tubulin, beta (family)
Interacts with: DLST (Y2H) [PMID 16169070]; RRP1 (Y2H) [PMID 16169070]; ARL15 (Y2H) [PMID 16169070]; SAT1 (Y2H) [PMID 16169070]; SERPINB9 (Y2H) [PMID 16169070]; CHGB (Y2H) [PMID 16169070]; GRB2 (Y2H) [PMID 17145710]; PAFAH1B3 (Y2H) [PMID 16169070]; RPA2 (Y2H) [PMID 16169070]; PSME1 (Y2H) [PMID 16169070]; DLEU1 (Y2H) [PMID 16169070]; DISC1 (Y2H) [PMID 17043677]; RABAC1 (Y2H) [PMID 16169070]